Level of organisation: Tissue
Organ: pituitary gland
Component: process Pituitary adenoma (HP:0002893), object Adenoma (D000236), action increased
Upstream events: Increased, lactotroph hyperplasia and hypertrophy

Name: Increased, adenomas (pituitary)
Key event 1082, AOP-Wiki

Part of:
- GnRH pulse disruption leading to pituitary adenomas and carcinomas in the SD rat. (AOP 169, as adverse outcome)